SynGO synapse annotation of Rpl36
Organism: Mus musculus
Type: Gene Ontology causal activity model
Rationale: 18/5/2018 Pim rule: NAS_CPLX_1 rationale: Ribosomes are present in the axonal compartment (Fig.1, RL22 used as marker protein using the RiboTag mouse line; electron and fluorescence microscopy) and protein translation is shown to occur in this compartment (PMID:27321671). RL36 is a generally accepted constituent of the ribosome. No functions of RL36 are known independent from the ribosomal complex. Inference to term "translation (GO:0006412)" occurs_in "presynapse (GO:0098793)" is trivial. C_ref CC: SynGO ID #1681 ("presynaptic ribosome") P_inf CC: SynGO ID #630 P_inf CC additional: - Bayes et al.(2012), PMID:23071613, TableS1, prep:psd - Distler et al.(2014), PMID:25211037, Table S1, prep:synapse Complex membership: RL36 protein is a fixed member of the 60S ribosomal subunit complex. - Shown in crystal structure (PMID:28138070, see Fig.1, name: el36) - GO annotations to "structural constituent of ribosome (GO:0003735)" (ISO and IEA). Experimental description: Briefly adult mouse brains (2-16 months, 20 animals, 10 g wet weight) were homogenized ... p. 915

Annotated activities:
1. activity of Rpl36 [PMID 16452087]
   part of: translation at presynapse [PMID 16452087]

Gene products: Rpl36